IMP1 (SGD:S000004758)
Organism: Saccharomyces cerevisiae S288C
Type: Gene Ontology causal activity model

Annotated activities:
- IMP1 has endopeptidase activity [direct assay: PMID 1991446, PMID 8132591]
- IMP1 acts in mitochondrial protein processing [direct assay: PMID 1991446]
Other statements:
- IMP1 (located in mitochondrion) [high throughput direct assay: PMID 16823961]
- IMP1 (part of mitochondrial inner membrane peptidase complex) [physical interaction: PMID 8266095]